beta-glucan degradation locus of Ruminiclostridium papyrosolvens (PUL0085)
============================================================

Experimentally studied polysaccharide utilization locus (dbCAN-PUL).
Substrate: beta-glucan
Direction: degradation
Organism: Ruminiclostridium papyrosolvens
Genome: ACXX02000019.1, 86335-92472
Loci: cpap_0272-0274
Evidence: label-free quantitative proteomics, functional enrichment analysis, enzyme activity assay
PMID: 31338125
CAZyme families: CBM35|GH26,GH9
Paper: Secretomic analyses of Ruminiclostridium papyrosolvens reveal its enzymatic basis for lignocellulose degradation. 31338125, Biotechnol Biofuels. 2019 Jul 15;12:183. doi: 10.1186/s13068-019-1522-8. eCollection 2019.

BACKGROUND: Efficient biotechnological conversion of lignocellulosic biomass to valuable products, such as transportation biofuels, is ecologically attractive, yet requires substantially improved mechanistic understanding and optimization to become economically feasible. Cellulolytic clostridia, such as Ruminiclostridium papyrosolvens (previously Clostridium papyrosolvens), produce a wide variety of carbohydrate-active enzymes (CAZymes) including extracellular multienzyme complexes-cellulosomes with different specificities for enhanced cellulosic biomass degradation. Identification of the secretory components, especially CAZymes, during bacterial growth on lignocellulose and their influence on bacterial catalytic capabilities provide insight into construction of potent cellulase systems of cell factories tuned or optimized for the targeted substrate by matching the type and abundance of enzymes and corresponding transporters. RESULTS: In this study, we firstly predicted a total of 174 putative CAZymes from the genome of R. papyrosolvens, including 74 cellulosomal components. To explore profile of secreted proteins involved in lignocellulose degradation, we compared the secretomes of R. papyrosolvens grown on different substrates using label-free quantitative proteomics. CAZymes, extracellular solute-binding proteins (SBPs) of transport systems and proteins involved in spore formation were enriched in the secretome of corn stover for lignocellulose degradation. Furthermore, compared with free CAZymes, complex CAZymes (cellulosomal components) had larger fluctuations in variety and abundance of enzymes among four carbon sources. In particular, cellulosomal proteins encoded by the cip-cel operon and the xyl-doc gene cluster had the highest abundance with corn stover as substrate. Analysis of differential expression of CAZymes revealed a substrate-dependent secretion pattern of CAZymes, which was consistent with their catalytic activity from each secretome determined on different cellulosic substrates. The results suggest that the expression of CAZymes is regulated by the type of substrate in the growth medium. CONCLUSIONS: In the present study, our results demonstrated the complexity of the lignocellulose degradation systems of R. papyrosolvens and showed the potency of its biomass degradation activity. Differential proteomic analyses and activity assays of CAZymes secreted by R. papyrosolvens suggested a distinct environment-sensing strategy for cellulose utilization in which R. papyrosolvens modulated the composition of the CAZymes, especially cellulosome, according to the degradation state of its natural substrate.

Genes in order:

Cpap_0272, 1-1698 (+): CAZyme, CBM35 + GH26
Cpap_0273, 1734-4070 (+): CAZyme, GH9
Cpap_0274, 4114-6138 (+): CAZyme, GH9